MNXR161612: Phospholipid: diacylglycerol acyltransferase (14:0/20:5(5Z,8Z,11Z,14Z,17Z)/22:6(4Z,7Z,10Z,13Z,16Z,19Z))

Reaction: 1,2-Diacyl-sn-glycerol(14:0/20:5(5Z,8Z,11Z,14Z,17Z)) (MNXM1091508) + Phosphatidylcholine(14:0/22:6(4Z,7Z,10Z,13Z,16Z,19Z)) (MNXM1093716) = 1-14:0-2-lysophosphatidylcholine (MNXM1091648) + Triacylglycerol (14:0/20:5(5Z,8Z,11Z,14Z,17Z)/22:6(4Z,7Z,10Z,13Z,16Z,19Z)) (MNXM1094170)
Not balanced or not checked.
Compounds:
- 1,2-Diacyl-sn-glycerol(14:0/20:5(5Z,8Z,11Z,14Z,17Z)) (MNXM1091508; biggM:12dgr140205n3)
- Phosphatidylcholine(14:0/22:6(4Z,7Z,10Z,13Z,16Z,19Z)) (MNXM1093716; biggM:pc140226n3)
- 1-14:0-2-lysophosphatidylcholine (MNXM1091648; biggM:1agpc140)
- Triacylglycerol (14:0/20:5(5Z,8Z,11Z,14Z,17Z)/22:6(4Z,7Z,10Z,13Z,16Z,19Z)) (MNXM1094170; biggM:tag140205n3226n3)

The same reaction in each source database:
- BiGG PLDAGAT_MYRS_EPA_DHA_PC_1_c (Phospholipid: diacylglycerol acyltransferase (14:0/20:5(5Z,8Z,11Z,14Z,17Z)/22:6(4Z,7Z,10Z,13Z,16Z,19Z))): 1-14:0-2-lysophosphatidylcholine + Triacylglycerol (14:0/20:5(5Z,8Z,11Z,14Z,17Z)/22:6(4Z,7Z,10Z,13Z,16Z,19Z)) = 1,2-Diacyl-sn-glycerol(14:0/20:5(5Z,8Z,11Z,14Z,17Z)) + Phosphatidylcholine(14:0/22:6(4Z,7Z,10Z,13Z,16Z,19Z))
